# Sulfur carrier protein moaD adenylyltransferase (moeB, b0826, UniProt P12282); also called MoaD protein adenylase, Molybdopterin-converting factor subunit 1 adenylase

Organism: Escherichia coli K-12 MG1655
EC: 2.7.7.80
General function: Involved in Mo-molybdopterin cofactor biosynthetic process
Specific function: Catalyzes the adenylation by ATP of the carboxyl group of the C-terminal glycine of sulfur carrier protein moaD

## Reactions
Adenosine triphosphate + Hydrogen ion + MoaD Protein with carboxylate => MoaD Protein with bound AMP + Pyrophosphate
Adenosine triphosphate + [molybdopterin-synthase sulfur-carrier protein]-Gly-Gly => Pyrophosphate + [molybdopterin-synthase sulfur-carrier protein]-Gly-Gly-AMP

## Metabolites
Adenosine triphosphate; Hydrogen ion; Pyrophosphate

## Gene Ontology
Function: binding; catalytic activity
Process: cellular metabolic process; coenzyme biosynthetic process; coenzyme metabolic process; cofactor metabolic process; metabolic process; Mo-molybdopterin cofactor biosynthetic process

## References
PMID 9278503, PMID 16738553, PMID 11713534, PMID 11290749, PMID 11463785, PMID 3045084, PMID 8905232